# Casein kinase II complex, CSNK2A1-CNSK2A2 variant
Organism: Homo sapiens
Complex Portal accession: CPX-2437
Also called: CK2 alpha-alpha' complex

Serine/threonine-protein kinase that phosphorylates substrates containing acidic residues C-terminal to the phosphorylated serine or threonine.

Properties: The CK2B regulatory subunits orm a stable dimer linking the two catalytic subunits CK2A, which make no direct contact with one another. Each CK2A interacts with both regulatory chains, predominantly via an extended C-terminal tail of the regulatory domains. CK2A is a constitutively active enzyme. Its interacting partner CK2B does not switch on/off the CK2A activity when assembling with it in the tetrameric complex which instead shows increased or decreased activity on different subsets of substrates in comparison with the monomeric CK2A. The inactive form of the enzyme consists of asymmetric A2B2 tetramers organized in trimeric rings .

Gene Ontology: protein serine/threonine kinase activity (GO:0004674); protein kinase CK2 complex (GO:0005956)

Components:
CSNK2A2 (Casein kinase II subunit alpha', UniProt P19784)
CSNK2B (Casein kinase II subunit beta, UniProt P67870)
CSNK2A1 (Casein kinase II subunit alpha, UniProt P68400)

Comment: PSI-XML 2.5 interaction id 2593
EC: 2.7.11.1
Rhea reactions: RHEA:17989, RHEA:46608
Evidence: biological system reconstruction evidence based on paralogy evidence used in manual assertion (ECO:0005546)
References: PMID 11574463, PMID 12396231